Reaction: hydrogencarbonate (MNXM1094693) [side 1] + Glutathionyl-leuc4 (MNXM162246) [side 1] + acetylcholine (MNXM793) [side 2] = hydrogencarbonate (MNXM1094693) [side 2] + Glutathionyl-leuc4 (MNXM162246) [side 2] + acetylcholine (MNXM793) [side 1]
Mass and charge balanced. Transport between compartments.
Compounds:
- hydrogencarbonate (MNXM1094693; chebi:17544), CHO3, charge -1, SMILES [H]OC(=O)[O-]
- Glutathionyl-leuc4 (MNXM162246; biggM:HC02199)
- acetylcholine (MNXM793; chebi:15355), C7H16NO2, charge 1, SMILES CC(=O)OCC[N+](C)(C)C

The same reaction in each source database:
- BiGG: Bicarbonate [cytosol] + Acetylcholine [extracellular] + Glutathionyl-leuc4 [cytosol] = Bicarbonate [extracellular] + Acetylcholine [cytosol] + Glutathionyl-leuc4 [extracellular]

Names: Resistance-Nodulation-Cell Division (RND)
EC numbers: 2.A.60.1.14
Source identifiers: BiGG r2491
MetaNetX MNXR106306
